Organism: Homo sapiens
Type: enzyme
EC: 5.2.1.8
Location: Cytoplasm; Nucleus speckle
General function: Involved in peptidyl-prolyl cis-trans isomerase activity
Specific function: PPIases accelerate the folding of proteins. It catalyzes the cis-trans isomerization of proline imidic peptide bonds in oligopeptides. Participates in pre-mRNA splicing. May play a role in the assembly of the U4/U5/U6 tri-snRNP complex. May act as a chaperone
Domains: Pro_isomerase (PF00160)

Associated metabolites:
L-Proline (PMID 17139284, 17016423)

Gene Ontology:
Function: isomerase activity; cis-trans isomerase activity; peptidyl-prolyl cis-trans isomerase activity; catalytic activity
Process: cellular protein metabolic process; metabolic process; protein folding; protein metabolic process; macromolecule metabolic process

References:
PMID 15489334, PMID 19608861, PMID 9404889, PMID 12875835, PMID 9570313, PMID 11823439, PMID 10713041

Protein: Peptidyl-prolyl cis-trans isomerase H (gene PPIH, UniProt O43447, HMDBP10695, locus 1p34.1); also called CypH, PPIase H, Rotamase H, Small nuclear ribonucleoprotein particle-specific cyclophilin H, U-snRNP-associated cyclophilin SnuCyp-20, USA-CYP